Organism: Eubacterium rectale ATCC 33656
Source: RegPrecise 3
Regulator type: RNA regulatory element
Size: 2 genes in 1 operons
Method: comparative genomics reconstruction; positions are relative to the first gene's start codon

Regulated operons:
- thiM-EUBREC_2529. Element: AAAAACACAACAGGG... at -163 (score 46.8). Genes: thiM (EUBREC_2530): Hydroxyethylthiazole kinase (EC 2.7.1.50); EUBREC_2529: Thiamin-phosphate pyrophosphorylase (EC 2.5.1.3).

Regulon: TPP regulon
Biological process: Thiamine biosynthesis
Effector: Thiamine pyrophosphate
Regulator family: RF00059
Regulog: TPP - Clostridia-3
